Fatty acid biosynthesis in Shewanella woodyi (strain ATCC 51908 / MS32)

Class: Lipid metabolism

Member: 3-hydroxydecanoyl-[acyl-carrier-protein] dehydratase, gene fabA (Swoo_2148), UniProt B1KDN5, EC 4.2.1.59, 5.3.3.14
  a (3R)-hydroxyacyl-[ACP] = a (2E)-enoyl-[ACP] + H2O [RHEA:13097]
  (3R)-hydroxydecanoyl-[ACP] = (2E)-decenoyl-[ACP] + H2O [RHEA:41860]
  (2E)-decenoyl-[ACP] = (3Z)-decenoyl-[ACP] [RHEA:23568]
  Location: Cytoplasm
  Evidence for the pathway: by sequence model
Member: Enoyl-[acyl-carrier-protein] reductase [NADH], gene fabV (Swoo_3107), UniProt B1KLT1, EC 1.3.1.9
  a 2,3-saturated acyl-[ACP] + NAD(+) = a (2E)-enoyl-[ACP] + NADH + H(+) [RHEA:10240]
  Function: Involved in the final reduction of the elongation cycle of fatty acid synthesis (FAS II). Catalyzes the reduction of a carbon-carbon double bond in an enoyl moiety that is covalently linked to an acyl carrier protein (ACP).
  Evidence for the pathway: by sequence model
